Candidate Homo sapiens genes, from OCR of the figure and alias matching: PLCG1, PRKCD, MAP2K2, ETS1, MAPK1, MAPK3, PRKCB, MAP2K1, PRKCQ, PLCG2, EGFR, PRKCE, ARAF, PRKCZ, PRKD3, ETS2, PRKCH, PRKCI, RAF1, PRKCA, PRKCG, BRAF

Caption: Proposed model of increase PTHrP expression in breast cancer cells. Depicted is a proposed model of how EGFR can stimulate PTHrP expression. Our data suggests that activation of EGFR on Tyr992 is necessary for PTHrP expression. Tyr992 has been reported to be coupled to the PLC γ and the PKC pathways but we did not evaluate this. PKC will then activated the MAPK pathway and eventually activate the Ets transcription factor. The Ets protein can then activate the transcription of the PTHrP-P3 promoter
Paper: Amphiregulin-EGFR signaling regulates PTHrP gene expression in breast cancer cells. Jennifer L. Gilmore, et al. Breast Cancer Res Treat. ;110(3):493-505. PMC2730887, F9
Pathway figure: Proposed model of increase PTHrP expression in breast cancer cells
